Regulon: Glycine regulon
Organism: Staphylococcus saprophyticus subsp. saprophyticus ATCC 15305
Source: RegPrecise 3
Regulator type: RNA regulatory element
Size: 3 genes in 1 operons
Method: comparative genomics reconstruction; positions are relative to the first gene's start codon
Biological process: Glycine metabolism
Effector: Glycine
Regulator family: RF00504
Regulog: Glycine - Staphylococcaceae

Regulated operons:
Operon gcvT-gcvP1-gcvP2
  Element: TGATCAGTATTAGAG... at -186 (score 61.6)
  gcvT (SSP1218): Aminomethyltransferase (glycine cleavage system T protein) (EC 2.1.2.10)
  gcvP1 (SSP1219): Glycine dehydrogenase [decarboxylating] (glycine cleavage system P1 protein) (EC 1.4.4.2)
  gcvP2 (SSP1220): Glycine dehydrogenase [decarboxylating] (glycine cleavage system P2 protein) (EC 1.4.4.2)
